5-Chloro-3-methylcatechol (cpd02260) in ModelSEED biochemistry

formula C7H7ClO2, charge 0, mass 158.0; SMILES Cc1cc(Cl)cc(O)c1O; InChIKey DEMKYMVOIBWYAM-UHFFFAOYSA-N

Synonyms: 3-methyl-5-chlorocatechol

KEGG C03591; MetaCyc CPD-10616

Formed in:
- NADPH + O2 + H+ + 4-Chloro-2-methylphenol => H2O + NADP + 5-Chloro-3-methylcatechol (rxn25897, EC 1.14.13.20)
- NAD + 5-chloro-3-methyl benzene dihydrodiol <=> NADH + H+ + 5-Chloro-3-methylcatechol (rxn25926)
Consumed in:
- O2 + 5-Chloro-3-methylcatechol => 2 H+ + 4-chloro-2-methyl-cis,cis-muconate (rxn25921)